L-threonine degradation via oxydo-reductase pathway in Salmonella agona (strain SL483)

Class: Amino-acid degradation

Sub-pathway: glycine from L-threonine
Step 1 of 2: L-threonine 3-dehydrogenase, gene tdh (SeAg_B3926), UniProt B5EXC3, EC 1.1.1.103
  L-threonine + NAD(+) = (2S)-2-amino-3-oxobutanoate + NADH + H(+) [RHEA:13161]
  Cofactors: Zn(2+)
  Location: Cytoplasm
  Evidence for the pathway: by sequence model
